# 7-Oxateasterone <=> 7-Oxatyphasterol
KEGG reaction R08842

Equation
7-Oxateasterone <=> 7-Oxatyphasterol

Compounds
* 7-Oxateasterone (C17733, C28H48O5)
* 7-Oxatyphasterol (C17735, C28H48O5)

Substrate-product pairs
* 7-Oxateasterone / 7-Oxatyphasterol (RC00886)

Pathways
* Brassinosteroid biosynthesis (map00905)

Comment
* unclear reaction

References
* Katsumata T et al. Arabidopsis CYP85A2 catalyzes lactonization reactions in the biosynthesis of 2-deoxy-7-oxalactone brassinosteroids. Biosci Biotechnol Biochem 72:2110-7 (2008) PMID:18685225
